MNXR129421: glucuronosyltransferase

Reaction: UDP + H(+) + 4-methylumbelliferone beta-D-glucuronate = UDP-alpha-D-glucuronate + 4-methylumbelliferone
Mass and charge balanced.
Compounds:
- UDP (MNXM1102128; chebi:58223), C9H11N2O12P2, charge -3, SMILES O=C1C=CN([C@@H]2O[C@H](COP(=O)([O-])OP(=O)([O-])[O-])[C@@H](O)[C@H]2O)C(=O)N1
- H(+) (MNXM1; mnx:PROTON), H, charge 1, SMILES [H+]
- 4-methylumbelliferone beta-D-glucuronate (MNXM37643; chebi:144582), C16H15O9, charge -1, SMILES CC1=CC(=O)OC2=C1C=CC(O[C@@H]1O[C@H](C(=O)[O-])[C@@H](O)[C@H](O)[C@H]1O)=C2
- UDP-alpha-D-glucuronate (MNXM1104890; chebi:58052), C15H19N2O18P2, charge -3, SMILES O=C1C=CN([C@@H]2O[C@H](COP(=O)([O-])OP(=O)([O-])O[C@H]3O[C@H](C(=O)[O-])[C@@H](O)[C@H](O)[C@H]3O)[C@@H](O)[C@H]2O)C(=O)N1
- 4-methylumbelliferone (MNXM3866; chebi:17224), C10H8O3, charge 0, SMILES CC1=CC(=O)OC2=C1C=CC(O)=C2
EC numbers: 2.4.1.17 (glucuronosyltransferase)

The same reaction in each source database:
- SABIO-RK 10078: UDPglucuronate + 4-Methylumbelliferone = UDP + 4-Methylumbelliferone glucuronide
